Organism: Homo sapiens
EC: 2.7.4.8

## Function
Essential for recycling GMP and indirectly, cGMP.

## Reactions catalysed
Adenosine triphosphate + Guanosine monophosphate <=> Adenosine diphosphate + Guanosine diphosphate
Adenosine triphosphate + 2'-Deoxyguanosine 5'-monophosphate <=> Adenosine diphosphate + dGDP

Enzyme or complex: Guanylate kinase (GUK1, UniProt Q16774)